Reaction: 2 betaine aldehyde + 2 H2O = O2 + 2 choline
Mass and charge balanced.

The same reaction in each source database:
- SABIO-RK: O2 + 2 Choline = 2 H2O + 2 Betaine aldehyde
- ModelSEED: O2 + 2 Choline = 2 H2O + 2 Betaine aldehyde

Names: Choline:oxygen 1-oxidoreductase; choline oxidase; choline dehydrogenase
EC numbers: 1.1.3.17 (choline oxidase); 1.1.99.1 (choline dehydrogenase)
Source identifiers: SABIO-RK 630, ModelSEED rxn00032
MetaNetX MNXR132746
